Pathway figure: HMGB1-RAGE Inflammatory Pathway: Implications for Brain Injury-Induced Pulmonary Dysfunction
Paper: The HMGB1-RAGE Inflammatory Pathway: Implications for Brain Injury-Induced Pulmonary Dysfunction. Daniel J. Weber, et al. Antioxid Redox Signal. 2015 Dec 10;23(17):1316-1328. PMC4685484, FIG. 4.
Text mining of the figure suggests these Homo sapiens genes: RELB, REL, RELA, MAPK1, MAPK8, MAPK3, TP53, HMGB1, MAPK14, NFKB2, MAPK10, MAPK11, MAPK9, NFKB1, MAPK13, MAPK12, TLR4, AGER

Caption: The interaction between HMGB1 and RAGE/TLR4. Downstream signaling of HMGB1 via RAGE and TLR4 receptor activation is facilitated by a number of adaptor proteins, which converge through pathways involving MAPK, NFκB, and the transcriptional regulator, p53. Activation of these cascades is known to result in the production and release of proinflammatory cytokines, TNFα, IL-1, IL-6, and IL-8, and several chemokines. IL, interleukin; MAPK, mitogen-activated protein kinase; NFκB, nuclear factor kappa B. To see this illustration in color, the reader is referred to the web version of this article at www.liebertpub.com/ars
